Curated chemical-gene interactions, Comparative Toxicogenomics Database
Organism: Homo sapiens

The compound results in decreased activity of protein:
- CYP1B1 (PMID 15861043)

The compound results in decreased activity of protein polymorphism:
- CYP1B1 (PMID 15861043)

The compound results in increased activity of protein:
- NR1I2 (PMID 18692084)

Interactions in context:
- the compound inhibits the reaction [CYP1B1 protein results in increased oxidation of benzo(a)pyrene 7,8-dihydrodiol] (PMID 15861043)

Effects on cell and tissue processes:
- [aristolochic acid I affects cellular metabolic process] which results in increased abundance of the compound, in Kidney, Cell Line (PMID 33212167)

Compound: isopimpinellin (MeSH C015304)
